Organism: Homo sapiens

Complexes listed under this subunit:
1. [this subunit] x6 [PDB; PDB:7kpf, PDB:8pyw, PDB:1nsk, PDB:1nue, PDB:8pie, PDB:3bbc, PDB:3bbf, PDB:3bbb]

Subunit: NME2